OptFlux repository model iBif452: coprogen
Organism: an organism that the file does not name
6 reactions and 1 gene.

1. Coprogen transport via ton system (extracellular)
   H+ [extraorganism] + coprogen_C35H52N6O13Fe [boundary] → H+ [cytosol] + coprogen_C35H52N6O13Fe [extraorganism]
   Genes: BIFADO_01254

2. coprogen transport via ABC system (periplasm)
   ATP_C10H16N5O13P3 [cytosol] + H2O_H2O [cytosol] + coprogen_C35H52N6O13Fe [extraorganism] → ADP_C10H15N5O10P2 [cytosol] + H+ [cytosol] + Phosphate_H3O4P [cytosol] + coprogen_C35H52N6O13Fe [cytosol]
   Genes: BIFADO_01254

3. coprogen(Fe(III)) reductase
   Flavin adenine dinucleotide reduced_C27H35N9O15P2 + 2 coprogen_C35H52N6O13Fe → 2 H+ + Flavin adenine dinucleotide oxidized_C27H33N9O15P2 + 2 Fe2+_Fe + 2 coprogen unloaded (no Fe(III))_C35H52N6O13  (cytosol)
   Genes: BIFADO_01254

4. coprogen unloaded secretion
   H+ [extraorganism] + coprogen unloaded (no Fe(III))_C35H52N6O13 [cytosol] → H+ [cytosol] + coprogen unloaded (no Fe(III))_C35H52N6O13 [extraorganism]
   Genes: BIFADO_01254

5. coprogen(Fe(III)) reductase
   Reduced FMN_C17H21N4O9P + 2 coprogen_C35H52N6O13Fe → 2 H+ + FMN_C17H21N4O9P + 2 Fe2+_Fe + 2 coprogen unloaded (no Fe(III))_C35H52N6O13  (cytosol)
   Genes: BIFADO_01254

6. coprogen(Fe(III)) reductase
   Reduced riboflavin_C17H22N4O6 + 2 coprogen_C35H52N6O13Fe → 2 H+ + Riboflavin_C17H20N4O6 + 2 Fe2+_Fe + 2 coprogen unloaded (no Fe(III))_C35H52N6O13  (cytosol)
   Genes: BIFADO_01254